# Exocyst complex component 2 (gene EXOC2, UniProt Q96KP1, HMDBP08385, locus 6p25.3); also called Exocyst complex component Sec5

Organism: Homo sapiens
General function: Involved in exocytosis
Specific function: Component of the exocyst complex involved in the docking of exocystic vesicles with fusion sites on the plasma membrane
Domains: TIG (PF01833)

## Associated metabolites
Guanosine triphosphate; Magnesium; Manganese

## References
PMID 14574404, PMID 14702039, PMID 15489334, PMID 19608861, PMID 15302935, PMID 17974005, PMID 12459492, PMID 19166349